hyaluronate lyase (EC 4.2.2.1): catalytic mechanism

Bacterial hyaluronan lyases (Hyal) belong to the polysaccharide lyase 8 family and degrade hyaluronan. Hyaluronan is an important component of the extracellular matrix, and involved in microbial spread. Hyal inhibitors may serve as tools to study the role of the enzyme, its substrates and products in the course of bacterial infections. Moreover, such enzyme inhibitors are potential candidates for antibacterial combination therapy. Hyal catalyse the degradation of hyaluronan by a beta-elimination reaction. Also acts on chondroitin. Ultimately, they break the polysaccharide down to its constituent parts, more systematically known as 3-(4-deoxy-alpha-L-threo-hex-4-enopyranosyluronic acid)-2-acetamido-2-deoxy-D-glucose.
Reference protein: Hyaluronate lyase, SP_0314 (Q54873) of Streptococcus pneumoniae serotype 4 (strain ATCC BAA-334 / TIGR4)
Reaction: hyaluronate (CHEBI:132153) => beta-D-4-deoxy-Delta(4)-GlcpA-(1->3)-D-GlcpNAc(1-) (CHEBI:132151) + water (CHEBI:15377)

Catalytic residues:
- His516 (His399 in PDB 1c82 chain A, CATH 1.50.10.100): modifies pKa
- Tyr525 (Tyr408 in PDB 1c82 chain A, CATH 1.50.10.100): proton shuttle (general acid/base)
- Asn466 (Asn349 in PDB 1c82 chain A, CATH 1.50.10.100): modifies pKa
- Arg579 (Arg462 in PDB 1c82 chain A, CATH 1.50.10.100): modifies pKa

Mechanism proposal 1 (rating 3 of 3): Binding of the enzyme utilises its largely positive cleft to the negatively charged hyaluronan substrate and the precise relative positioning of HA and the enzyme by the hydrophobic patch residues Trp371, Trp372, and Phe423 interacting with hydrophobic sugar rings of HA. In the active center, Asn349 attracts electrons on the carboxylate group of glucuronic acid, making the C5 proton more acidic. This is followed by the removal of a relatively acidic C5 proton by the Tyr408 side chain, which is negatively charged in the enzyme ground state thoruhg its interactions with His399 and Arg362. This results in the formation of an unsaturated C4–C5 bond and elimination of the product which abstracts a proton from Tyr408, regenerating the active site. The consecutive release of the generated disaccharide product from the cleft uses the electrostatic repulsion of the negative product from the residues of the negative patch Glu468, Asp478, and Thr480. The final step is the translocation of the remaining truncated HA substrate in the cleft by one disaccharide unit in the direction of the reducing end of HA.
Step 1. 
References: Structural basis of hyaluronan degradation by Streptococcus pneumoniae hyaluronate lyase (PMID:10716923); Design of benzimidazole- and benzoxazole-2-thione derivatives as inhibitors of bacterial hyaluronan lyase (PMID:21803461); Functional role of R462 in the degradation of hyaluronan catalyzed by hyaluronate lyase from Streptococcus pneumoniae (PMID:26169310); Streptococcal Hyaluronate Lyase Reveals the Presence of a Structurally Significant C-H⋅⋅⋅O Hydrogen Bond (PMID:24375830); Catalytic Mechanism of Hyaluronate Lyase fromSpectrococcus pneumonia: Quantum Mechanical/Molecular Mechanical and Density Functional Theory Studies (PMID:23944739); Initial Events in the Degradation of Hyaluronan Catalyzed by Hyaluronate Lyase from Spectrococcus pneumoniae: QM/MM Simulation (PMID:22916709); Insights into the Mechanism of Action of Hyaluronate Lyase: ROLE OF C-TERMINAL DOMAIN AND Ca2+ IN THE FUNCTIONAL REGULATION OF ENZYME (PMID:16854993); Conformational Analysis of the Streptococcus pneumoniae Hyaluronate Lyase and Characterization of Its Hyaluronan-specific Carbohydrate-binding Module (PMID:25100731); Domain motions of hyaluronan lyase underlying processive hyaluronan translocation (PMID:19089975); Structures of Streptococcus pneumoniae Hyaluronate Lyase in Complex with Chondroitin and Chondroitin Sulfate Disaccharides: INSIGHTS INTO SPECIFICITY AND MECHANISM OF ACTION (PMID:14523022); Streptococcus pneumoniae Hyaluronate Lyase Contains Two Non-cooperative Independent Folding/Unfolding Structural Domains: CHARACTERIZATION OF FUNCTIONAL DOMAIN AND INHIBITORS OF ENZYME (PMID:12719417); The Function of Hydrophobic Residues in the Catalytic Cleft ofStreptococcus pneumoniae Hyaluronate Lyase: KINETIC CHARACTERIZATION OF MUTANT ENZYME FORMS (PMID:12446724); Structure and Flexibility of Streptococcus agalactiaeHyaluronate Lyase Complex with Its Substrate: INSIGHTS INTO THE MECHANISM OF PROCESSIVE DEGRADATION OF HYALURONAN (PMID:12130645); Mechanism of Hyaluronan Degradation by Streptococcus pneumoniae Hyaluronate Lyase. STRUCTURES OF COMPLEXES WITH THE SUBSTRATE (PMID:11991948); Hyaluronan Binding and Degradation byStreptococcus agalactiae Hyaluronate Lyase (PMID:11527972); doi:10.1093/glycob/11.4.297
